Lipoprotein biosynthesis (diacylglyceryl transfer) in Staphylococcus epidermidis (strain ATCC 35984 / DSM 28319 / BCRC 17069 / CCUG 31568 / BM 3577 / RP62A)

Class: Protein modification

Member: Phosphatidylglycerol--prolipoprotein diacylglyceryl transferase, gene lgt (SERP0429), UniProt Q5HQW7, EC 2.5.1.145
  L-cysteinyl-[prolipoprotein] + a 1,2-diacyl-sn-glycero-3-phospho-(1'-sn-glycerol) = an S-1,2-diacyl-sn-glyceryl-L-cysteinyl-[prolipoprotein] + sn-glycerol 1-phosphate + H(+) [RHEA:56712]
  Location: Cell membrane; Multi-pass membrane protein
  Function: Catalyzes the transfer of the diacylglyceryl group from phosphatidylglycerol to the sulfhydryl group of the N-terminal cysteine of a prolipoprotein, the first step in the formation of mature lipoproteins.
  Evidence for the pathway: by sequence model
